Anticancer role of RES against NMSC: Focusing on oxidative stress, cellular, and molecular mechanisms
Effects of Resveratrol on Nonmelanoma Skin Cancer (NMSC): A Comprehensive Review. Mohammad Yasin Zamanian, et al. Food Sci Nutr. 2024 Nov;12(11). PMC11606877, F3

Anticancer role of RES against NMSC: Focusing on oxidative stress, cellular, and molecular mechanisms. RES exhibits chemopreventive and antineoplastic capabilities against NMSC. It does so by triggering apoptosis in cancerous cells, inhibiting proliferation, and regulating inflammatory and oxidative stress pathways. The research highlighted in the manuscript indicates that a synergistic lipid‐nanocarrier incorporating RES and 5‐FU showed significantly enhanced effectiveness in curtailing the proliferation of malignant cells, notably in the A431 cell line, compared to traditional formulations. This figure indicates that RES increases the expression of mir‐126, which in turn leads to decreased cell proliferation, migration, and invasion, as well as inhibition of the Wnt/β‐catenin signaling pathway

Candidate Homo sapiens genes, from OCR of the figure and alias matching: CAT, TNF, CTNNB1
